Galanin receptor pathway
Homo sapiens pathway, WikiPathways WP4970
Classified as: nervous system disease; signaling pathway

Galanin, a 29-30 amino acid neuropeptide named to be so, as a glycine residue occupies the position at N-terminal and an alanine residue at C-terminal. Galanin is expressed in the central and peripheral nervous systems in mammals. The galanin family of peptides includes GMAP (galanin message associated peptide), GALP (galanin-like peptide), and its splice variant alarin along with galanin. There are three known G-protein coupled receptor subtypes of galanin: GALR1, GALR2, and GALR3. Galaninergic signaling is predominantly inhibitory which mainly involves MAPK, AKT, and AC pathways. Galanin peptides have a wide range of non-neuronal functions as well as classic neuromodulatory roles, so they are often considered regulatory peptides. Galanin in general is associated with several biological functions such as arousal and sleep regulation, nociception, learning, inflammation, feeding, and neuroendocrine regulation. It is also implicated in diseases like Alzheimer's, depression, epilepsy, mood disorders, stress, anxiety, diabetes mellitus, and chronic pain.

The creation of this pathway is described in Gopalakrishnan et al..

Steps of the pathway:
- GALR2 => GNAQ
- GALR2 binds TERF2IP (dashed line)
- GALR2 => GNA12
- GALR2 -> AKT1 (dashed line)
- GALR2 -> MAPK14 (dashed line)
- GALR2 -| PI3K/AKT pathway (dashed line)
- GALR2 -> MAPK3 (dashed line)
- GNAQ -> PKCdependent (dashed line)
- GNAQ -> PLC (dashed line)
- PLC -> PI3Kmediated (dashed line)
- PLC -> IP accumulation (dashed line)
- PI3Kmediated drives transcription or translation of PRKCD RNA (dashed line)
- PPARG RNA [nucleus] -> Induces adipogenesis (dashed line)
- IP accumulation -> Ca2+ efflux (dashed line)
- IP accumulation -> KCNMA1 (dashed line)
- KCNMA1 -> Role in neuro- transmitter release and cellular excitability (dashed line)
- TERF2IP => AKT1 (dashed line)
- AKT1 -> Induces cell survival (dashed line)
- GNA12 stimulates RHOA (dashed line)
- AKT1 -> TBC1D4 (dashed line)
- MAPK14 drives transcription or translation of PPARG RNA (dashed line)
- PPARG RNA drives transcription or translation of SLC2A4 (dashed line)
- PI3K/AKT pathway -> CASP3 (dashed line)
- PI3K/AKT pathway -> CDKN1A (dashed line)
- CASP3 -> Induces apoptosis (dashed line)
- CDKN1A -> Induces apoptosis (dashed line)
- AKT1 => Role in nociceptionand neurondevelopment (dashed line)
- MAPK3 => Role in nociceptionand neurondevelopment (dashed line)
- GALR1 -> PRKCGmediated (dashed line)
- GALR1 -> AKT1 (dashed line)
- GALR1 -> Adenylyl cyclasemediated (dashed line)
- GALR1 modifies Secretion of chlorine (dashed line)
- GALR1 -> FOS (dashed line)
- GALR1 -> GALR1 (dashed line)
- PRKCGmediated -| CASP12 (dashed line)
- PRKCGmediated -> ADIPOQ (dashed line)
- PRKCGmediated -| CASP8 (dashed line)
- CASP12 -> Induces apoptosis, Inbihits cell growth (dashed line)
- ADIPOQ -> Ameliorate insulin resistance (dashed line)
- CASP8 -> Induces apoptosis, Inbihits cell growth (dashed line)
- TBC1D4 drives transcription or translation of SLC2A4 (dashed line)
- SLC2A4 -> SLC2A4
- Adenylyl cyclasemediated -> PKA dependent (dashed line)
- PKA dependent -> Increase in plasmacorticosteronelevels (dashed line)
- Increase in plasmacorticosteronelevels -> Stress and pain modulation (dashed line)
- AKT1 -> VAMP2 (dashed line)
- VAMP2 drives transcription or translation of SLC2A4 (dashed line)
- GALR3 -> GNAI1 (dashed line)
- GALR3 is required for PPARGC1A RNA [nucleus] (dashed line)
- GALR3 is required for UCP1 RNA [nucleus] (dashed line)
- GNAI1 -| Adenylyl cyclase (dashed line)
- Adenylyl cyclase -> CREB1 (dashed line)
- CREB1 -> CREB1 (dashed line)
- GNAI1 -> Adenylyl cyclasemediated (dashed line)
- GNAI1 drives transcription or translation of NRAS (dashed line)
- GNAI1 drives transcription or translation of TFAP2A RNA [nucleus] (dashed line)
- PKA dependent -> Increase in cAMP production (dashed line)
- Increase in plasmacorticosteronelevels -> Paracrine regulation of glucocorticoiudsecretagogue (dashed line)
- Increase in cAMP production -> Paracrine regulation of glucocorticoiudsecretagogue (dashed line)
- NRAS => RAF1 (dashed line)
- RPS6KA1 -> CREB1 (dashed line)
- CREB1 -> YAP1 (dashed line)
- YAP1 -> Proliferation of cholangiocytes (dashed line)
- CCND1 -> Inhibits proliferation (dashed line)
- CDKN1B -> Inhibits proliferation (dashed line)
- KRT19 RNA -> Proliferation of cholangiocytes (dashed line)
- CDKN1C -> Inhibits proliferation (dashed line)
- TFAP2A RNA [nucleus] -> Induces adipogenesis (dashed line)
- RAP1Bmediated -> MAPK14 (dashed line)
- MAPK14 -> VEGFA (dashed line)
- MAPK14 -> IL6 (dashed line)
- MAPK14 -> ZFP36 (dashed line)
- VEGFA -> Induces angiogenesis (dashed line)
- IL6 -> Induces angiogenesis (dashed line)
- ZFP36 -> Induces angiogenesis (dashed line)
- FOS -> Stress and pain modulation (dashed line)
- GALR2 => GALR2
- CREB1 -> Anti-depressive activity (dashed line)
- GALR2 => GNAI1; MAPK1; MAPK3; CCND1; Inhibits cell proliferation; Y204; Y187; T202; T185 (CDKN1B, CDKN1C)
- GALR1 -> Go alpha 2 (dashed line)
- GALR1 -> POMC (dashed line)
- GALR1 -> PPARG (dashed line)
- GALR1 is required for CRP (dashed line)
- Go alpha 2 => INS (dashed line)
- Go alpha 2 binds Increase in bloodglucose level (dashed line)
- INS -> Regulates glucosehomeostasis (dashed line)
- Increase in bloodglucose level -> Regulates glucosehomeostasis (dashed line)
- POMC -> Stress and pain modulation (dashed line)
- CRP -> Ameliorate insulin resistance (dashed line)
- CCND1 -> Inhibits cell proliferation (dashed line)
- CDKN1C -> Inhibits cell proliferation (dashed line)
- CDKN1B -> Inhibits cell proliferation (dashed line)
- MAPK3 drives transcription or translation of BCL2L11 (dashed line)
- BCL2L11 -> Induces apoptosis, Inbihits cell growth (dashed line)
- Nucleus -> Induces adipogenesis and adipocyte differentiation (dashed line)
- PPARG -> Ameliorate insulin resistance (dashed line)
- extracellular region -> Ameliorate insulin resistance (dashed line)

Gene products (21): KRT19, SLC2A4, CRP, FOS, INS, UCP1, YAP1, CDKN1C, PRKCD, PPARG, POMC, IL6, ADIPOQ, PPARGC1A, BCL2L11, VEGFA, VAMP2, CDKN1A, TFAP2A, CDKN1B, CREB1

Small molecules: Increase in plasmacorticosteronelevels, Increase in cAMP production, Increase in bloodglucose level, Secretion of chlorine

Diagram labels: Galanin receptor pathway; T180; Y182; S133; Y187; T185; DNA; LEGEND; Y204; T202; S473; Ligand; Protein up-regulation; Protein down-regulation; mRNA up-regulation; Protein Activation; Nucleus; Leads to through unknown mechanism; Positive regulation of gene expression; Negative regulation of gene expression; Phosphorylation; Dephosphorylation; Inhibition; Transport; Induced activation and increases protein expression; Phosphorylation site and residue; DNA binding; Translocation; Plasma membrane; Cytoplasm
Notes on components:
- KRT19 RNA: [Pubmed:28196718] have shown that M617 stimulates GALR1 and induces upregulation of KRT19 gene in Male Sprague- Dawley rats.
- SLC2A4: [Pubmed:27127795] have shown that M617 stimulates GalR1 and induces upregulation of SLC2A4 in total cell membrane and plasma membrane fractions of Male Wistar Rats adipocytes.
- SLC2A4: [Pubmed:27410235] have shown that M617 stimulates GALR1 and induces upregulation of SLC2A4 in plasma membrane of myocytes in diabetic rats.
- SLC2A4: [Pubmed: 27041232] have shown that M617 stimulates GALR1 and induces upregulation of SLC2A4 in plasma membranes of skeletal muscles in diabetic rats.
- CRP: [Pubmed:27127795] have shown that M617 stimulates GalR1 and induces downregulation of plasma CRP in Male Wistar Rats adipocytes.
- FOS: [Pubmed:19272414]have shown that GAL stimulates GALR1 and induces the activation of FOS in Locus coeruleus of C57BL6/J mice brain.
- FOS: [Pubmed:25405608] have shown that GAL stimulates GalR1 and induces the upregulation of FOS in dorsomedial nucleus of the hypothalamus of Male Wistar-Han rat.
- INS: [Pubmed:27041232] have shown that M617 stimulates GALR1 and induces downregulation of INS in diabetic rats.
- INS: [Pubmed:27410235] have shown that M617 stimulates GALR1 and induces downregulation of INS in blood of diabetic rats.
- INS: [Pubmed:25690510] have shown that NAX-5055 stimulates GALR1 and induces downregulation of INS in CF-1 mice.
- INS: [Pubmed:25449850] have shown that M617 stimulates GALR1 and induces downregulation of INS in cardiac muscle of diabetic and normal Male Wistar rats.
- UCP1 RNA: [Pubmed: 20183829] have shown that GAL stimulates GALR3 and induces downregulation of UCP1 in epididymal and subcutaneous fat tissues of high fat diet fed mouse.
- YAP1: [Pubmed:28196718] have shown that GAL or M617 stimulates GALR1 and induces upregulation of YAP1 in Male Sprague-Dawley rats
- CDKN1C: [Pubmed: 19276245] have shown that GAL stimulates GALR2 and induces upregulation of CDKN1C in serum starved UM-SCC-1-GALR2 cells with mutant p53.
- PRKCD RNA: [Pubmed: 20183829] have shown that GAL stimulates GALR2 and induces upregulation of PRKCD in epididymal and subcutaneous fat tissues of high fat diet fed mouse.
- PPARG RNA: [Pubmed: 20183829] have shown that GAL stimulates GALR1 and GALR2 and induces upregulation of PPARG in epididymal and subcutaneous fat tissues of high fat diet fed mouse.
- POMC: [Pubmed:19272414]have shown that GAL stimulates GALR1 and induces downregulation of POMC in C57BL6/J mice.
- SLC2A4: [Pubmed: 27041232] have shown that M617 stimulates GALR1 and induces the transport of SLC2A4 from cytoplasm to plasma membrane in skeletal muscle of diabetic rat
- IL6: [Pubmed:24568968] have shown that GAL stimulates GALR2 and induces the upregulation of IL6 in UM-SCC-1 and UM-SCC-81B SSCHN cell lines.
- ADIPOQ: [Pubmed:27127795] have shown that M617 stimulates GALR1 and induces upregulation of ADIPOQ in Male Wistar Rat adipocytes.
- PPARGC1A RNA: [Pubmed: 20183829] have shown that GAL stimlates GALR3 and induces downregulation of PPARGC1A in epididymal and subcutaneous fat tissues in high fat diest fed mouse.
- BCL2L11: [Pubmed:24168112] have shown that GAL stimulates GALR2 and induces upregulation of BCL211 in HEp-2 cell line.
- Increase in plasmacorticosteronelevels: [Pubmed: 17982695] have shown that GAL stimulates GALR1 and induces the upregulation of cortisol in human adrenocortical cells.
- Increase in plasmacorticosteronelevels: [Pubmed: 17143559] have shown that GAL stimulates GALR1 and GALR2 and induces the upregulation of corticosterone in rat adrenal zona fasciculatoreticularis cells in an adenylyl cyclase and PKA dependent manner.
- VEGFA: [Pubmed:24568968] have shown that GAL stimulates GALR2 and induces the upregulation of VEGFA in UM-SCC-1 and UM-SCC-81B SSCHN cell lines.
- VAMP2: [Pubmed:27410235] have shown that M617 stimulates GALR1 and induces upregulation of VAMP2 in diabetic rats.
- CDKN1A: [Pubmed:18272487] have shown that GAL stimulates GALR2 and induces downregulation of CDKN1A in PC12-GALR2 transfected cells.
- Increase in bloodglucose level: [Pubmed:25690510] have shown that NAX-5055 stimulates GALR1 and induces an increase in blood glucose levels in CF-1 mice
- Increase in bloodglucose level: [Pubmed: 22308501] have shown that GAL stimualtes GALR1 and induces an increase in blood glucose levels in WT via Go2 signaling
- Increase in bloodglucose level: [Pubmed:25449850] have shown that M617 stimulates GALR1 and induces decrease in glucose levels in diabetic and normal male Wistar rats.
- PPARG: [Pubmed: 27410235] have shown that M617 stimulates GALR1 and induces upregulation of PPARG in diabetic rats.
- Secretion of chlorine: [Pubmed:9928160] have shown that GAL stimulates GALR1 and induces increase in Cl¯ levels in T84 cells.
- TFAP2A RNA: [Pubmed: 20183829] have shown that GAL stimulates GALR1 and GALR2 and induces upregulation of TFAP2A in epididymal and subcutaneous fat tissues of high fat diet fed mouse.
- CDKN1B: [Pubmed: 19276245] have shown that GAL stimulates GALR2 and induces upregulation of CDNK1B in serum starved UM-SCC-1-GALR2 cells with mutant p53 gene.
Literature for components:
- KRT19 RNA: PMID 28196718
- SLC2A4: PMID 27127795, 27410235, 27041232
- CRP: PMID 27127795
- FOS: PMID 19272414, 25405608
- INS: PMID 27041232, 25690510, 25449850, 27410235
- UCP1 RNA: PMID 20183829
- YAP1: PMID 28196718
- CDKN1C: PMID 19276245
- PRKCD RNA: PMID 20183829
- PPARG RNA: PMID 20183829
- POMC: PMID 19272414
- SLC2A4: PMID 27041232
- IL6: PMID 24568968
- ADIPOQ: PMID 27127795
- PPARGC1A RNA: PMID 20183829
- BCL2L11: PMID 24168112
- Increase in plasmacorticosteronelevels: PMID 17143559, 1782695
- VEGFA: PMID 24568968
- VAMP2: PMID 27410235
- Increase in cAMP production: PMID 17143559
- CDKN1A: PMID 18272487
- Increase in bloodglucose level: PMID 25690510, 22308501, 25449850
- PPARG: PMID 27410235
- Secretion of chlorine: PMID 9928160
- TFAP2A RNA: PMID 20183829
- CDKN1B: PMID 19276245
- Increase in plasmacorticosteronelevels: PMID 17143559
- CREB1: PMID 25152404
References:
- Benya RV et al. (1998) Galanin causes Cl- secretion in the human colon. Potential significance of inflammation-associated NF-kappa B activation on galanin-1 receptor expression and function. Ann N Y Acad Sci. PMID 9928160
- Gopalakrishnan L et al. (2020) An assembly of galanin-galanin receptor signaling network. J Cell Commun Signal. PMID 33136286
- Keimpema E et al. (2014) GABAergic terminals are a source of galanin to modulate cholinergic neuron development in the neonatal forebrain. Cereb Cortex. PMID 23897649
- McMillin M et al. (2017) The Neuropeptide Galanin Is Up-Regulated during Cholestasis and Contributes to Cholangiocyte Proliferation. Am J Pathol. PMID 28196718
- Uehara T et al. (2014) Novel anti-tumor mechanism of galanin receptor type 2 in head and neck squamous cell carcinoma cells. Cancer Sci. PMID 24168112
- Kanazawa T et al. (2007) Galanin and galanin receptor type 1 suppress proliferation in squamous carcinoma cells: activation of the extracellular signal regulated kinase pathway and induction of cyclin-dependent kinase inhibitors. Oncogene. PMID 17384686
- Li Y et al. (2017) Galanin Protects from Caspase-8/12-initiated Neuronal Apoptosis in the Ischemic Mouse Brain via GalR1. Aging Dis. PMID 28203483
- Rajarao SJ et al. (2007) Anxiolytic-like activity of the non-selective galanin receptor agonist, galnon. Neuropeptides. PMID 17637475
- Borroto-Escuela DO et al. (2014) Preferential activation by galanin 1-15 fragment of the GalR1 protomer of a GalR1-GalR2 heteroreceptor complex. Biochem Biophys Res Commun. PMID 25152404
- Banerjee R et al. (2011) Rap1 mediates galanin receptor 2-induced proliferation and survival in squamous cell carcinoma. Cell Signal. PMID 21345369
- Hawes JJ et al. (2006) Galanin and galanin-like peptide modulate neurite outgrowth via protein kinase C-mediated activation of extracellular signal-related kinase. Eur J Neurosci. PMID 16819983
- Xia S et al. (2005) Constitutive and ligand-induced internalization of EGFP-tagged galanin R2 and Rl receptors in PC12 cells. Neuropeptides. PMID 15885774
- Cordero-Llana O et al. (2014) Galanin promotes neuronal differentiation from neural progenitor cells in vitro and contributes to the generation of new olfactory neurons in the adult mouse brain. Exp Neurol. PMID 24726665
- Constantin S et al. (2016) Galanin Activates G Protein Gated Inwardly Rectifying Potassium Channels and Suppresses Kisspeptin-10 Activation of GnRH Neurons. Endocrinology. PMID 27359210
- Webling K et al. (2016) Ala5-galanin (2-11) is a GAL2R specific galanin analogue. Neuropeptides. PMID 27592409
- Amorim D et al. (2014) A role of supraspinal galanin in behavioural hyperalgesia in the rat. PLoS One. PMID 25405608
- Osmond RI et al. (2012) G-protein-coupled receptor-mediated MAPK and PI3-kinase signaling is maintained in Chinese hamster ovary cells after γ-irradiation. J Biomol Screen. PMID 22076657
- Flynn SP et al. (2015) Regulation of glucose and insulin release following acute and repeated treatment with the synthetic galanin analog NAX-5055. Neuropeptides. PMID 25690510
- Hawes JJ et al. (2005) GalR1, but not GalR2 or GalR3, levels are regulated by galanin signaling in the locus coeruleus through a cyclic AMP-dependent mechanism. J Neurochem. PMID 15934937
- Ifuku M et al. (2011) Functional importance of inositol-1,4,5-triphosphate-induced intracellular Ca2+ mobilization in galanin-induced microglial migration. J Neurochem. PMID 21226711
- Badie-Mahdavi H et al. (2005) Role of galanin receptor 1 and galanin receptor 2 activation in synaptic plasticity associated with 3',5'-cyclic AMP response element-binding protein phosphorylation in the dentate gyrus: studies with a galanin receptor 2 agonist and galanin receptor 1 knockout mice. Neuroscience. PMID 15885916
- Kanazawa T et al. (2014) Galanin receptor 2 utilizes distinct signaling pathways to suppress cell proliferation and induce apoptosis in HNSCC. Mol Med Rep. PMID 25017118
- Fang P et al. (2015) Central injection of GalR1 agonist M617 facilitates GLUT4 expression in cardiac muscle of type 2 diabetic rats. Exp Gerontol. PMID 25449850
- Elliott-Hunt CR et al. (2007) Activation of the galanin receptor 2 (GalR2) protects the hippocampus from neuronal damage. J Neurochem. PMID 17263796
- Hobson SA et al. (2006) Mice deficient for galanin receptor 2 have decreased neurite outgrowth from adult sensory neurons and impaired pain-like behaviour. J Neurochem. PMID 17076662
- Fang P et al. (2017) Central injection of GALR1 agonist M617 attenuates diabetic rat skeletal muscle insulin resistance through the Akt/AS160/GLUT4 pathway. Mech Ageing Dev. PMID 27041232
- Banerjee R et al. (2014) The G protein-coupled receptor GALR2 promotes angiogenesis in head and neck cancer. Mol Cancer Ther. PMID 24568968
- Tofighi R et al. (2008) Galanin decreases proliferation of PC12 cells and induces apoptosis via its subtype 2 receptor (GalR2). Proc Natl Acad Sci U S A. PMID 18272487
- Wittau N et al. (2000) The galanin receptor type 2 initiates multiple signaling pathways in small cell lung cancer cells by coupling to G(q), G(i) and G(12) proteins. Oncogene. PMID 10980593
- Zhang Z et al. (2016) Central Administration of Galanin Receptor 1 Agonist Boosted Insulin Sensitivity in Adipose Cells of Diabetic Rats. J Diabetes Res. PMID 27127795
- Li L (1991) [San-jie cream in the treatment and prevention of muscular lumps through intramuscular injections]. Zhonghua Hu Li Za Zhi. PMID 1782695
- Mitsukawa K et al. (2009) Bidirectional regulation of stress responses by galanin in mice: involvement of galanin receptor subtype 1. Neuroscience. PMID 19272414
- Bu L et al. (2016) Activated central galanin type 1 receptor alleviated insulin resistance in diabetic rat muscle. J Neurosci Res. PMID 27410235
- Andreis PG et al. (2007) Galanin enhances corticosterone secretion from dispersed rat adrenocortical cells through the activation of GAL-R1 and GAL-R2 receptors coupled to the adenylate cyclase-dependent signaling cascade. Int J Mol Med. PMID 17143559
- Kanazawa T et al. (2009) Galanin receptor subtype 2 suppresses cell proliferation and induces apoptosis in p53 mutant head and neck cancer cells. Clin Cancer Res. PMID 19276245
- Pan NC et al. (2014) Activation of galanin receptor 2 stimulates large conductance Ca(2+)-dependent K(+) (BK) channels through the IP3 pathway in human embryonic kidney (HEK293) cells. Biochem Biophys Res Commun. PMID 24602615
- Fang P et al. (2018) Activiated galanin receptor 2 attenuates insulin resistance in skeletal muscle of obese mice. Peptides. PMID 29183756
- Xia S et al. (2004) Visualization of a functionally enhanced GFP-tagged galanin R2 receptor in PC12 cells: constitutive and ligand-induced internalization. Proc Natl Acad Sci U S A. PMID 15471987
- Kim A et al. (2010) Diet-induced obesity regulates the galanin-mediated signaling cascade in the adipose tissue of mice. Mol Nutr Food Res. PMID 20183829
- Tang G et al. (2012) Go2 G protein mediates galanin inhibitory effects on insulin release from pancreatic β cells. Proc Natl Acad Sci U S A. PMID 22308501